# IOX2
Type: synthetic organic

Targets:
egl-9 family hypoxia inducible factor 1 [EGLN1] (inhibitor, inhibition; pIC50 7.7; human; PMID 23683440)
lysine demethylase 2A [KDM2A] (inhibitor, inhibition; pIC50 7.3; human; PMID 23683440)
lysine demethylase 5C [KDM5C] (inhibitor, inhibition; pIC50 6.8; human; PMID 23683440)